Organism: Homo sapiens

Regulation collected from pathway and interaction resources:
- Binding partners, no direction known: [this gene product] [DIP, HINT; PMID 22733730, 37774028]

Intercellular roles and location: cell surface, extracellular, intracellular, plasma membrane, plasma membrane transmembrane, receptor, transmembrane, transporter

Target: SLC14A1
Identifier: Q13336
Protein name: Urea transporter 1